MNXR138070: L-ascorbate transport via facilitated diffusion

Reaction: L-ascorbate (MNXM727871) [side 1] = L-ascorbate (MNXM727871) [side 2]
Mass and charge balanced. Transport between compartments.
Compounds:
- L-ascorbate (MNXM727871; chebi:38290), C6H7O6, charge -1, SMILES O=C1O[C@H]([C@@H](O)CO)C([O-])=C1O

The same reaction in each source database:
- BiGG ASCBt (L-ascorbate transport via facilitated diffusion): L-Ascorbate [cytosol] = L-Ascorbate [extracellular]
- BiGG ASCBt_h (Ascorbate transport between plastid and cytosol): L-Ascorbate [chloroplast] = L-Ascorbate [cytosol]
- BiGG ASCBt_m (Ascorbate transport between mito and cytosol): L-Ascorbate [mitochondrion] = L-Ascorbate [cytosol]
- BiGG ASCBt_u (Ascorbate exchange, thylakoid): L-Ascorbate [u] = L-Ascorbate [chloroplast]
- BiGG ASCBtex (L-ascorbate transport via diffusion (extracellular to periplasm)): L-Ascorbate [periplasm] = L-Ascorbate [extracellular]
- BiGG DM_ascb__L_c (Demand for Ascorbic Acid): L-Ascorbate [model boundary] = L-Ascorbate [cytosol]
- BiGG EX_ascb__L_e (L-Ascorbate exchange): L-Ascorbate [model boundary] = L-Ascorbate [extracellular]
- SABIO-RK 15551: L-Ascorbate [inside] <=> L-Ascorbate [outside]
- ModelSEED rxn08159 (L-ascorbate transport via diffusion (extracellular to periplasm); ASCBtex; L-ascorbate transport via diffusion): L-Ascorbate [inside] = L-Ascorbate [outside]
- ModelSEED rxn33572 (L-ascorbate transport via diffusion; TR_met139_c_p): L-Ascorbate [inside] = L-Ascorbate [outside]
- VMH ASCBt: L-ascorbate [extracellular] => L-ascorbate [cytosol]
